iAT_PLT_636: genome-scale metabolic model of Homo sapiens
A model in the BiGG Models knowledgebase.

The model has 1008 reactions, 738 metabolites and 636 genes. Metabolites by compartment: cytosol 486, mitochondria 114, extracellular space 106, endoplasmic reticulum 18, peroxisome/glyoxysome 8, lysosome 6.

Subsystems (reactions, genes):
- Expanded Glycerophospholipid metabolism: 150, 40
- Transport, Extracellular: 124, 89
- Extracellular exchange: 96, 0
- Expanded Phospholipid metabolism: 80, 9
- Expanded DAG metabolism: 70, 21
- Transport, Mitochondrial: 38, 9
- Nucleotides: 38, 62
- Intracellular source/sink: 25, 0
- Tyrosine metabolism: 24, 23
- Glycolysis/Gluconeogenesis: 21, 45
- Valine, Leucine, and Isoleucine Metabolism: 21, 23
- Pyruvate Metabolism: 17, 19
- Carnitine shuttle: 16, 3
- Eicosanoid Metabolism: 15, 13
- Transport, Endoplasmic Reticular: 15, 1
- Tryptophan metabolism: 14, 19
- Citric Acid Cycle: 14, 23
- Folate Metabolism: 14, 6
- Pentose Phosphate Pathway: 11, 11
- Glutamate metabolism: 10, 12
- IMP Biosynthesis: 10, 6
- Heme Biosynthesis: 9, 7
- Glutathione Metabolism: 9, 14
- Fatty acid oxidation: 9, 5
- Fructose and Mannose Metabolism: 8, 16
- Purine Catabolism: 8, 5
- Pyrimidine Catabolism: 8, 7
- Urea cycle/amino group metabolism: 7, 6
- Fatty acid elongation: 7, 1
- Pentose and Glucuronate Interconversions: 6, 2
- Transport, Peroxisomal: 6, 0
- Proline Metabolism: 6, 4
- Glycerophospholipid Metabolism: 6, 9
- ROS Detoxification: 6, 3
- Lysine Metabolism: 6, 7
- Phenylalanine metabolism: 6, 7
- Starch and Sucrose Metabolism: 6, 9
- Cysteine Metabolism: 5, 4
- Galactose metabolism: 5, 4
- NAD Metabolism: 5, 5
- Oxidative Phosphorylation: 5, 91
- Miscellaneous: 5, 14
- Glycine, Serine, and Threonine Metabolism: 5, 8
- Fatty acid activation: 5, 4
- Alanine and Aspartate Metabolism: 5, 5
- Inositol Phosphate Metabolism: 5, 6
- Transport, Lysosomal: 4, 0
- Salvage Pathway: 3, 2
- Tetrahydrobiopterin: 2, 1
- Steroid Metabolism: 2, 2
- Sphingolipid Metabolism: 2, 1
- Propanoate Metabolism: 2, 2
- Methionine Metabolism: 2, 4
- Heme Degradation: 2, 4
- Cholesterol Metabolism: 2, 2
- Biomass and maintenance functions: 1, 0
- Pyrimidine Biosynthesis: 1, 1
- beta-Alanine metabolism: 1, 1
- CYP Metabolism: 1, 2
- Fatty Acid Metabolism: 1, 2
- Histidine Metabolism: 1, 2